Type: complex
Organism: Homo sapiens

Curated causal relations that act on it:
TAS1R1 (Taste receptor type 1 member 1) is a component of [this complex].
  Evidence (PMID 40555359; Homo sapiens): The TAS1Rs include three members—TAS1R1, TAS1R2 and TAS1R3 (refs. 8,9)—that form heterodimers to mediate sweet (TAS1R2–TAS1R3 heterodimer) or umami (TAS1R1–TAS1R3 heterodimer) taste perception

TAS1R3 (Taste receptor type 1 member 3) is a component of [this complex].
  Evidence (PMID 40555359; Homo sapiens): The TAS1Rs include three members—TAS1R1, TAS1R2 and TAS1R3 (refs. 8,9)—that form heterodimers to mediate sweet (TAS1R2–TAS1R3 heterodimer) or umami (TAS1R1–TAS1R3 heterodimer) taste perception

Regulated entity: TAS1R1-TAS1R3 type 1 taste receptor complex
Identifier: SIGNOR-C721
Members: TAS1R3, TAS1R1